iCBG21FR (BioModels MODEL2102050001): G cgb03010
Organism: Corynebacterium glutamicum ATCC 13032
2 reactions and 2 genes.

1. 1-hydroxy-2-methyl-2-(E)-butenyl 4-diphosphate reductase (dmpp), EC 1.17.1.2
   NADH + 1-hydroxy-2-methyl-2-(E)-butenyl 4-diphosphate + H+ → NAD+ + H2O + Dimethylallyl diphosphate  (cytosol)
   Genes: lcl_NC_006958_1_prot_WP_004568094_1_994 or lcl_NC_006958_1_prot_WP_011014303_1_1318
   MetaNetX MNXR97524

2. 1-hydroxy-2-methyl-2-(E)-butenyl 4-diphosphate reductase (ipdp), EC 1.17.1.2
   NADH + H+ + 1-hydroxy-2-methyl-2-(E)-butenyl 4-diphosphate → Isopentenyl diphosphate + NAD+ + H2O  (cytosol)
   Genes: lcl_NC_006958_1_prot_WP_004568094_1_994 or lcl_NC_006958_1_prot_WP_011014303_1_1318
   MetaNetX MNXR100874